iEcE24377_1341: Glycerolipid Metabolism
Organism: Escherichia coli O139:H28 str. E24377A
1 reaction and 3 genes.

- Glycerol => 3-Hydroxypropanal + H2O in the cytosol. Glycerol dehydratase (EC 4.2.1.30), encoded by pduD and pduC and pduE. Rhea 19765, 19768; KEGG R01047; MetaNetX MNXR100324.